L-tryptophan degradation to 2-amino-3-carboxymuconate semialdehyde
Organism: Saccharomyces cerevisiae S288C
Type: Gene Ontology causal activity model

Steps, upstream to downstream:
1. indoleamine 2,3-dioxygenase activity, enabled by BNA2 [GO_REF:0000123]
   dioxygen + L-tryptophan zwitterion => N-formyl-L-kynurenine zwitterion [GO_REF:0000123]
   occurs in: cytosol [GO_REF:0000123]
   part of: L-tryptophan catabolic process [GO_REF:0000123]
   provides input for step 3 (BNA3 arylformamidase activity) [GO_REF:0000123]; step 2 (BNA7 arylformamidase activity) [GO_REF:0000123]
2. arylformamidase activity, enabled by BNA7 [GO_REF:0000123]
   N-formyl-L-kynurenine zwitterion + water => L-kynurenine zwitterion + formate + hydron [GO_REF:0000123]
   occurs in: cytosol [GO_REF:0000123]
   part of: L-tryptophan catabolic process
   provides input for step 4 (BNA4 kynurenine 3-monooxygenase activity) [GO_REF:0000123]
3. arylformamidase activity, enabled by BNA3 [GO_REF:0000123]
   water + N-formyl-L-kynurenine zwitterion => hydron + formate + L-kynurenine zwitterion [GO_REF:0000123]
   occurs in: cytosol [GO_REF:0000123]
   part of: L-tryptophan catabolic process [GO_REF:0000123]
   provides input for step 4 (BNA4 kynurenine 3-monooxygenase activity) [GO_REF:0000123]
4. kynurenine 3-monooxygenase activity, enabled by BNA4 [GO_REF:0000123]
   hydron + dioxygen + NADPH(4-) + L-kynurenine zwitterion => water + 3-hydroxy-L-kynurenine zwitterion + NADP(3-) [GO_REF:0000123]
   occurs in: cytosol [GO_REF:0000123]
   part of: L-tryptophan catabolic process [GO_REF:0000123]
   provides input for step 5 (BNA5 kynureninase activity) [GO_REF:0000123]
5. kynureninase activity, enabled by BNA5 [GO_REF:0000123]
   water + 3-hydroxy-L-kynurenine zwitterion => hydron + 3-hydroxyanthranilate + L-alanine zwitterion [GO_REF:0000123]
   occurs in: cytosol [GO_REF:0000123]
   part of: L-tryptophan catabolic process [GO_REF:0000123]
   provides input for step 6 (BNA1 3-hydroxyanthranilate 3,4-dioxygenase activity) [GO_REF:0000123]
6. 3-hydroxyanthranilate 3,4-dioxygenase activity, enabled by BNA1 [GO_REF:0000123]
   dioxygen + 3-hydroxyanthranilate => hydron + cis,cis-2-amino-3-(3-oxoprop-1-enyl)but-2-enedioate [GO_REF:0000123]
   occurs in: cytosol [GO_REF:0000123]
   part of: L-tryptophan catabolic process [GO_REF:0000123]

Gene products: BNA1, BNA2, BNA3, BNA4, BNA5, BNA7